KDM4D stabilization by TRIM14-USP14 (Human)
Organism: Homo sapiens
Type: Gene Ontology causal activity model

Steps, upstream to downstream:
1. molecular adaptor activity, enabled by TRIM14 [direct assay: PMID 35145029]
   input: USP14 [PMID  35145029]; KDM4D [PMID  35145029]
   occurs in: cytoplasm [PMID 35145029]
   part of: inflammatory response [PMID 35145029]
   provides input for step 2 (USP14 cysteine-type deubiquitinase activity) [direct assay: PMID 35145029]
2. cysteine-type deubiquitinase activity, enabled by USP14 [direct assay: PMID 19106094]
   input: KDM4D [PMID  35145029]
   occurs in: cytoplasm [PMID 27666593]
   part of: protein K48-linked deubiquitination (part of inflammatory response) [PMID 18162577]
   directly positively regulates (+) step 3 (KDM4D histone H3K9me2/H3K9me3 demethylase activity) [direct assay: PMID 19106094]
3. histone H3K9me2/H3K9me3 demethylase activity, enabled by KDM4D [direct assay: PMID 21914792]
   occurs in: nucleus [PMID 27679476]
   part of: inflammatory response [PMID 21914792]

Gene products: KDM4D, TRIM14, USP14